Category: basal cell membrane
Organism: Homo sapiens
Source: UniProt_location, locational category of intercellular communication
Parent category: plasma membrane

Members (23):
1. ABCC10, ABCC3, ABCC6, CEACAM1, CLCA2, DTNB, INPPL1, KCNQ4, OSCP1, PLEKHG4B, PTPRQ, SCN3A, SLC22A1, SLC22A11, SLC22A2, SLC22A4, SLC22A5, SLC22A6, SLCO1A2, SLCO1B1, SLCO1B3, SLCO2A1, SLCO2B1